# AcrAD-TolC multidrug efflux transport complex
Organism: Escherichia coli K-12
Complex Portal accession: CPX-4264
Assembly: Heterododecamer

Responsible for the transport of xenobiotics, such as drugs, out of the cell, in particular from the periplasm. Single-component efflux transporters remove toxic compounds from the cytoplasm to the periplasmic space where tolC-dependent transporters expel them from the cell. Transports hydrophilic substrates such as aminoglycosides and negatively charged beta-lactams. Substrate specificity is conferred by a pair of large periplasmic loops containing more than 300 amino acid residues each. Member of the Resistance-Nodulation-Division (RND) family of efflux pumps.

Properties: Homotrimeric acrD is arranged into a porter and a funnel domain, with each protomer comprising 12 transmembrane helices and two separate periplasmic loops. Each protomer adopts one of three different conformational states and operate a rotational cycle that includes the accessing, binding, and extrusion of the xenobiotic towards the tolC channel and thus to the exterior of the cell. Initial ligand binding allosterically couples and synchronizes with channel opening mediated through the repacking of protein-protein interfaces. Ligand binding in the apo state instigates quaternary structural changes in acrD that are communicated to the periplasmic component of the pump, acrA, which in turn repacks to trigger tertiary structural changes in tolC that open the channel from a sealed resting state. The repacking to acrA is critical to seal the gaps in the pump, which would otherwise allow substrate to leak into the periplasm. Three TolC protomers assemble to form a continuous, solvent-accessible conduit over 140 A long that spans both the outer membrane and periplasmic space.

Gene Ontology: periplasmic side of plasma membrane (GO:0098567); xenobiotic detoxification by transmembrane export across the cell outer membrane (GO:0140330); xenobiotic transmembrane transporter activity (GO:0042910); efflux pump complex (GO:1990281)

Components:
1. tolC (Outer membrane protein TolC, UniProt P02930), 3 copies
2. acrA (Multidrug efflux pump subunit AcrA, UniProt P0AE06), 6 copies
3. acrD (Probable aminoglycoside efflux pump, UniProt P24177), 3 copies

Evidence: biological system reconstruction evidence based on inference from background scientific knowledge used in manual assertion (ECO:0005547)
References: PMID 15743938, PMID 26113845